# sax-7
Organism: Caenorhabditis elegans

Receptors in cell-cell communication lists:
dma-1: listed by Armingol 2022; Cell migration; membrane-bound; CAMs to Neuronal tran-mb R; literature supported
let-23 (Receptor tyrosine-protein kinase let-23): listed by Armingol 2022; Cell adhesion; membrane-bound; CAMs to EGF-R; putative based on literature
pat-2 (Integrin alpha pat-2): listed by Armingol 2022; Cell adhesion; membrane-bound; CAMs to Integrin; putative based on literature
pat-3 (Integrin beta pat-3): listed by Armingol 2022; Cell adhesion; membrane-bound; CAMs to Integrin; putative based on literature